# Tbk1 (TANK-binding kinase 1)

Organism: Mus musculus
Source: PhosphoSitePlus regulatory sites

Modified sites with a known effect (7):
- K30 ubiquitylation: VFRGRHKkTGDLYAV | domain Pkinase | process: autophagy, induced | note: Parkin mediated mitophagy | PMID 33164878
- S172 phosphorylation: EDDEQFVsLYGTEEY | domain Pkinase | function: intracellular localization; phosphorylation; enzymatic activity, induced | process: carcinogenesis, induced; carcinogenesis, inhibited; cell growth, inhibited; transcription, induced; transcription, altered; signaling pathway regulation; autophagy, induced; cell differentiation, induced; apoptosis, inhibited | note: MITA/STING pathway | PMID 33510463; 33941660; 34145038; 34161773; 34233950; 34245780; 34433039; 34910106; 35613599; 36008706; 36113429; 36252040; 37028764
- Y179 phosphorylation: SLYGTEEyLHPDMYE | domain Pkinase | function: phosphorylation | process: signaling pathway regulation | note: Y188/199 of IKK? and Y179 TBK1 phosphorylation induce activation of TLR signaling | PMID 30514903
- K241 acetylation: MYKIITGkPSGAISG | domain Pkinase | function: enzymatic activity, inhibited | PMID 27240213
- K372 ubiquitylation: RLAQHFPkTTEENPI | domain TBK1_ULD | function: protein degradation | process: autophagy, induced | protein binding: VANGL2 (induced) | PMID 37352355
- K401 ubiquitylation: YEKISLPkIHPRYDL | domain TBK1_CCD1 | process: autophagy, induced | note: Parkin mediated mitophagy | PMID 33164878
- K670 ubiquitylation: LAASGGVkHAMAPIY | function: protein stabilization | process: signaling pathway regulation | note: regulates IFN-1 signaling and antiviral innate immunity | PMID 27692986

Protein type: EC 2.7.11.1; KINASE; Kinase, protein; Protein kinase, Other; Protein kinase, Ser/Thr (non-receptor)
UniProt: Q9WUN2
